Relations of Homo sapiens FAM89B in Comparative Toxicogenomics Database, through Pathway Commons
Gene-to-gene relations here were derived automatically, often by joining two papers through a shared chemical. They need not mean that one gene acts on the other.

FAM89B has its expression controlled by PPARA [PMID 19710929].
FAM89B is affected by Licochalcone B [PMID 33647349]; Vitamin E [PMID 19244175]; acrylamide [PMID 32763439]; aflatoxin B1 [PMID 22100608]; all-trans-retinoic acid [PMID 15498508]; cadmium atom [PMID 24376830]; copper(II) chloride [PMID 17211630]; copper(II) sulfate [PMID 19549813]; menadione [PMID 20044591]; methotrexate [PMID 17400583]; pirinixic acid [PMID 19710929]; tamibarotene [PMID 15498508]; temozolomide [PMID 31758290]; trichostatin A [PMID 28542535]; valproic acid [PMID 19101580, 23179753, 28001369].